Ligand: CLE44
Organism: Arabidopsis thaliana
Protein name: CLAVATA3/ESR (CLE)-related protein 44

Receptors in cell-cell communication lists:
- AT2G23950: listed by PlantPhoneDB; from literature
- CLV1 (Receptor protein kinase CLAVATA1): listed by PlantPhoneDB; from STRING
- CLV2 (Receptor-like protein CLAVATA2): listed by PlantPhoneDB; from literature
- CRN (Inactive leucine-rich repeat receptor-like protein kinase CORYNE): listed by PlantPhoneDB; from literature
- PXY: listed by PlantPhoneDB; from STRING; from literature
- RUL1: listed by PlantPhoneDB; from STRING